Pathway: tRNA modification
Organism: Burkholderia thailandensis (strain ATCC 700388 / DSM 13276 / CCUG 48851 / CIP 106301 / E264)

Class: tRNA modification

Member: tRNA-cytidine(32) 2-sulfurtransferase, gene ttcA (BTH_I0290), UniProt Q2T1V1, EC 2.8.1.-
  cytidine(32) in tRNA + S-sulfanyl-L-cysteinyl-[cysteine desulfurase] + AH2 + ATP => 2-thiocytidine(32) in tRNA + L-cysteinyl-[cysteine desulfurase] + A + AMP + diphosphate + H(+) [RHEA:57048]
  Cofactors: Mg(2+), [4Fe-4S] cluster
  Location: Cytoplasm
  Function: Catalyzes the ATP-dependent 2-thiolation of cytidine in position 32 of tRNA, to form 2-thiocytidine (s(2)C32). The sulfur atoms are provided by the cysteine/cysteine desulfurase (IscS) system.
  Evidence for the pathway: by sequence model
